# SUZ12
Type: protein
Organism: Homo sapiens
Identifier: Q15022
Protein name: Polycomb protein SUZ12

Targets:
SUZ12 is a component of Polycomb repressive complex 2 (complex). PMID 23110252
SUZ12 is a component of SUZ12/EED (complex). PMID 16712789
SUZ12 is a component of SUZ12/EZH2 (complex). PMID 16712789
SUZ12 represses the expression of SNAI2 by transcriptional regulation (indirect). PMID 23836662
SUZ12 represses the expression of TWIST1 by transcriptional regulation (indirect). PMID 23836662